Parg (MGI:MGI:1347094)
GO-CAM causal activity model. Organism: Mus musculus.

Annotated activities:
- Parg acts causally upstream of or within detection of bacterium [mutant phenotype: PMID 15282315]
- Parg acts causally upstream of or within DNA damage response [mutant phenotype: PMID 15282315]
- Parg has poly(ADP-ribose) glycohydrolase activity [mutant phenotype: PMID 15282315]
Other statements:
- Parg (located in cytosol) [mutant phenotype: PMID 15282315]
- Parg (located in nucleus) [direct assay: PMID 15282315]